N-hexadecanoyl-1-(9Z-octadecenoyl)-sn-glycero-3-phosphoethanolamine (cpd41364) in ModelSEED biochemistry

formula C39H75NO8P, charge -1; SMILES CCCCCCCC/C=C\CCCCCCCC(=O)OC[C@@H](O)COP(=O)([O-])OCCNC(=O)CCCCCCCCCCCCCCC; InChIKey VSRSTHVWSWNJCC-OTMQOFQLSA-M

Synonyms: 2-(hexadecanoylamino)ethyl (2R)-2-hydroxy-3-{[(9Z)-octadec-9-enoyl]oxy}propyl phosphate; N-hexadecanoyl-1-(9Z-octadecenoyl)-sn-glycero-3-phosphoethanolamine(1-)

ChEBI 85217

Formed in:
- H2O + N-hexadecanoyl-1,2-di-(9Z-octadecenoyl)-sn-glycero-3-phosphoethanolamine => H+ + Oleate + N-hexadecanoyl-1-(9Z-octadecenoyl)-sn-glycero-3-phosphoethanolamine (rxn52081)
Consumed in:
- H2O + N-hexadecanoyl-1-(9Z-octadecenoyl)-sn-glycero-3-phosphoethanolamine => H+ + Oleate + N-hexadecanoyl-sn-glycero-3-phosphoethanolamine (rxn52072)
- H2O + N-hexadecanoyl-1-(9Z-octadecenoyl)-sn-glycero-3-phosphoethanolamine <=> H+ + 1-Acyl-sn-glycerol 3-phosphate + Palmidrol (rxn53437)